Pathway: glycerol degradation via glycerol kinase pathway
Organism: Streptococcus pneumoniae (strain Hungary19A-6)

Class: Polyol metabolism

Sub-pathway: sn-glycerol 3-phosphate from glycerol
Step 1 of 1: Glycerol kinase, gene glpK (SPH_2381), UniProt B1I9Z6, EC 2.7.1.30
  glycerol + ATP = sn-glycerol 3-phosphate + ADP + H(+) [RHEA:21644]
  Regulation: Activated by phosphorylation and inhibited by fructose 1,6-bisphosphate (FBP).
  Evidence for the pathway: by sequence model
